Nitrate reduction (assimilation) in Klebsiella oxytoca

Class: Nitrogen metabolism

Member: Nitrite reductase [NAD(P)H] large subunit, gene nasB, UniProt Q06458, EC 1.7.1.4
  NH4(+) + 3 NADP(+) + 2 H2O = nitrite + 3 NADPH + 5 H(+) [RHEA:24632]
  NH4(+) + 3 NAD(+) + 2 H2O = nitrite + 3 NADH + 5 H(+) [RHEA:24628]
  Cofactors: siroheme, [2Fe-2S] cluster, [4Fe-4S] cluster, FAD
